Pathway figure: Compound Shenma Jingfu granule alleviates cerebral ischemia via HIF-1Alpha-mediated promotion of angiogenesis
Paper: Compound Shenma Jingfu granule alleviates cerebral ischemia via HIF-1α-mediated promotion of angiogenesis. Ruihua He, et al. Chin Med. 2024;19:62. PMC11005288, F5
Automatic matches of the figure's words to Homo sapiens gene names (unchecked): TLR4, MAFK, RPS6, MTOR, DAO, VHL, CUL2, EPO, TF, TFRC, PDK1, GAPDH, ALDOA, LDHA

Caption: The HIF-1 signaling pathway. Data was retrieved from the KEGG database (https://www.genome.jp/kegg/). The red rectangles represent the core targets and the pink rectangles represent the candidate targets of SMJF Granule in the treatment of CI
